DMKH2-9 (cpd23250) in ModelSEED biochemistry

formula C55H80O2, charge 0, mass 772.0; SMILES CC(C)=CCC/C(C)=C/CC/C(C)=C/CC/C(C)=C/CC/C(C)=C/CC/C(C)=C/CC/C(C)=C/CC/C(C)=C/CC/C(C)=C/Cc1cc(O)c2ccccc2c1O; InChIKey WJUVWMHFGHNQJZ-RNFPTGGASA-N

Synonyms: 2-[(2E,6E,10E,14E,18E,22E,26E,30E)-3,7,11,15,19,23,27,31,35-nonamethylhexatriaconta-2,6,10,14,18,22,26,30,34-nonaen-1-yl]naphthalene-1,4-diol; 2-demethylmenaquinol-9; demethylmenaquinol-9

MetaCyc CPD-12118; ChEBI 84542

Formed in:
- H+ + Solanesyl diphosphate + 1-4-Dihydroxy-2-naphthoate => CO2 + PPi + DMKH2-9 (rxn21345, EC 2.5.1.74)
- NADPH + H+ + DMK-9 <=> NADP + DMKH2-9 (rxn36800, EC 1.6.5.2)
- NADH + H+ + DMK-9 <=> NAD + DMKH2-9 (rxn36801, EC 1.6.5.2)
Consumed in:
- Acceptor + DMKH2-9 <=> DMK-9 + Donor-H2 (rxn21452)
- S-Adenosyl-L-methionine + DMKH2-9 <=> S-Adenosyl-homocysteine + H+ + MKH2-9 (rxn25447, EC 2.1.1.163)